Pathway figure: Searching for the Chokehold of NRAS Mutant Melanoma
Paper: Searching for the Chokehold of NRAS Mutant Melanoma. Christian Posch, et al. J Invest Dermatol. ;136(7):1330-1336. PMC4921268, Figure 2
Possible Homo sapiens genes, matched automatically to the figure's text: MTOR, CCND1, CDK6, CDK4, CDC25C, CDK1

Caption: Horizontal inhibition refers to targeting of signaling members within different pathways, such as combinations of MEK/AKT, MEK/PI3K, MEK/CDK4, and MEK/Plk1. Vertical inhibition refers to targeting of signaling members within one pathway. This approach is currently investigated by combinatorial targeting of MEK/ERK in the MAPK pathway. MAPK, mitogen-activated protein kinase; MEK, MAPK/ERK kinase; NRAS, neuroblastoma rat-sarcoma homolog.
